EC 1.17.4.1: ribonucleoside-diphosphate reductase (BRENDA) (part 6 of 10)
Reaction: 2'-deoxyribonucleoside 5'-diphosphate + thioredoxin disulfide + H2O = ribonucleoside 5'-diphosphate + thioredoxin

Protein in Saccharomyces cerevisiae: studied in [Lammers 1983, Vitols 1970, Nguyen 1999, Yao 2003, Perlstein 2005, Zhang 2007, Holmgren 2010, Mazumder 2013, Knappenberger 2016]; modulation of concentration of tyrosyl radicals is not involved in the regulation of enzyme activity [Ortigosa 2006]; RNR1 (P21524) [Xu 2006a, Xu 2006b, Xu 2008]; RNR1 (P21524) (large subunit 1) [Ahmad 2012]
Reaction and mechanism in Saccharomyces cerevisiae: 2'-deoxyribonucleoside 5'-diphosphate + thioredoxin disulfide + H2O = ribonucleoside 5'-diphosphate + thioredoxin proposed mechanism [Lammers 1983]; 2'-deoxyribonucleoside 5'-diphosphate + thioredoxin disulfide + H2O = ribonucleoside 5'-diphosphate + thioredoxin (binding of specificity effector rearranges loop 2 and moves residue P294 out of the catalytic site, accomodating substrate binding. substrate binding further rearranges loop2. Cross-talk occurs largely through R293 and Q288 of loop 2. Substrate ribose binds with its 3 hydroxyl closer than its 2 hydroxyl to residue C218 of the catalytic redox pair) [Xu 2006a]
Natural substrates and products in Saccharomyces cerevisiae: ribonucleoside diphosphate + reduced thioredoxin; comment, then products: enzyme catalyzes the first unique step in DNA synthesis 2'-deoxyribonucleoside diphosphate + oxidized thioredoxin + H2O [Lammers 1983]; DNA damage checkpoints modulate RNR activity through the temporal and spatial regulation of its subunits [Yao 2003]; GDP + thioredoxin -> 2'-deoxyGDP + thioredoxin disulfide + H2O [Xu 2008]; ribonucleoside diphosphate + thioredoxin -> 2'-deoxyribonucleoside diphosphate + thioredoxin disulfide + H2O [Xu 2008]; class Ia RNRs convert nucleoside diphosphates into 2'-deoxynucleoside diphosphates using glutaredoxin or thioredoxin as cofactor [Holmgren 2010]; nucleoside 5'-diphosphate + glutaredoxin -> 2'-deoxynucleoside 5'-diphosphate + glutaredoxin disulfide + H2O (class Ia RNRs) [Holmgren 2010]; nucleoside 5'-diphosphate + thioredoxin -> 2'-deoxynucleoside 5'-diphosphate + thioredoxin disulfide + H2O (class Ia RNRs) [Holmgren 2010]
Substrates and products in Saccharomyces cerevisiae: ribonucleoside diphosphate + reduced thioredoxin => 2'-deoxyribonucleoside diphosphate + oxidized thioredoxin + H2O [Lammers 1983, Nguyen 1999]; ribonucleoside diphosphate + reduced thioredoxin enzyme catalyzes the first unique step in DNA synthesis; products: 2'-deoxyribonucleoside diphosphate + oxidized thioredoxin + H2O [Lammers 1983]; ribonucleoside diphosphate + reduced thioredoxin => 2'-deoxyribonucleoside diphosphate + oxidized thioredoxin + H2O (maximal activity with E. coli thioredoxin) [Vitols 1970]; under normal conditions, the cell assembles stoichiometric amounts of tyrosyl radicals essential for enzyme activity per betabeta subunit dimer. Modulation of tyrosyl radical concentration is not involved in regulation of enzyme activity [Ortigosa 2006]; C-terminus of one monomeric R1 subunit acts in trans to regenerate the active site of its neighboring monomer. The class I RNR active-site disulfide bridge between Cys225 and Cys462 must be reduced for a complete turnover. The electron required for this reduction is provided by a redox network, which involves a cysteine pair at the C-terminus of the R1 subunit, the thioredoxin or glutaredoxin system, and NADPH. For in vitro experiments, the disulfide bridge can be reduced by small thiol compounds such as DTT [Holmgren 2010]; ADP + dithiothreitol -> 2'-dADP + oxidized dithiothreitol + H2O [Ahmad 2012]; CDP + dithiothreitol -> 2'-dCDP + oxidized dithiothreitol + H2O [Ahmad 2012]; ADP + thioredoxin -> 2'-dADP + thioredoxin disulfide + H2O [Knappenberger 2016]; CDP + thioredoxin -> 2'-dCDP + thioredoxin disulfide + H2O (CDP is the favored substrate. However, the kcat/Km values for ADP, GDP, and UDP are within 100-fold of the value for CDP) [Knappenberger 2016]; GDP + thioredoxin -> 2'-dGDP + thioredoxin disulfide + H2O [Knappenberger 2016]; UDP + thioredoxin -> 2'-dUDP + thioredoxin disulfide + H2O [Knappenberger 2016]
Cofactors in Saccharomyces cerevisiae: thioredoxin [Xu 2008]; diferric(III)-tyrosyl radical cofactor (class I enzymes) [Holmgren 2010]; glutaredoxin (class Ia RNRs) [Holmgren 2010]; cofactor specificity and binding, role in reaction, overview [Holmgren 2010]; thioredoxin (class Ia RNRs) [Holmgren 2010]
Metals and ions in Saccharomyces cerevisiae: Mg2+ is not required for activity in vitro [Lammers 1983]; Fe3+ (class I enzymes contain diferric(III)-tyrosyl radical cofactor) [Holmgren 2010]
Activators (+) in Saccharomyces cerevisiae: ATP [Lammers 1983]; dCTP stimulation of UDP reduction [Lammers 1983]; dGTP stimulation of tubercidin diphosphate reduction [Lammers 1983]; dTTP stimulation of UDP reduction [Lammers 1983]; dTTP stimulation of CDP reduction [Lammers 1983]; dTTP stimulation of purine riboside diphosphate reduction [Lammers 1983]; dTTP stimulation of 2,6-diaminopurine riboside reduction [Lammers 1983]; dTTP stimulation of 2-aminopurineriboside diphosphate reduction [Lammers 1983]; dTTP stimulation of benzimidazoleriboside diphosphate reduction [Lammers 1983]; overview: stimulation of various enzymes [Lammers 1983]; stimulation by effector nucleotides [Lammers 1983]; stimulation with various substrates [Lammers 1983]; phosphate (50 mM, slight stimulation, inhibition at 200 mM) [Vitols 1970]; ATP (binding of deoxynucleoside triphosphate effectors ATP/dATP, dGTP, and dTTP modulates the specificity of class I ribonucleotide reductase for CDP, UDP, ADP, and GDP substrates. dNTP effectors and NDP substrates bind on either side of a flexible nine-amino acid loop. The unprotonated N1 of adenosine is the primary determinant of ATP/dATP-directed specificity for CDP. Interactions with the effector nucleobase alter loop 2 geometry, resulting in changes in specificity among the four NDP substrates of ribonucleotide reductase) [Knappenberger 2016]; dATP (binding of deoxynucleoside triphosphate effectors ATP/dATP, dGTP, and dTTP modulates the specificity of class I ribonucleotide reductase for CDP, UDP, ADP, and GDP substrates. dNTP effectors and NDP substrates bind on either side of a flexible nine-amino acid loop.. The unprotonated N1 of adenosine is the primary determinant of ATP/dATP-directed specificity for CDP. Interactions with the effector nucleobase alter loop 2 geometry, resulting in changes in specificity among the four NDP substrates of ribonucleotide reductase) [Knappenberger 2016]; dGTP (binding of deoxynucleoside triphosphate effectors ATP/dATP, dGTP, and dTTP modulates the specificity of class I ribonucleotide reductase for CDP, UDP, ADP, and GDP substrates. dNTP effectors and NDP substrates bind on either side of a flexible nine-amino acid loop. The O6 and protonated N1 of dGTP direct specificity for ADP. Interactions with the effector nucleobase alter loop 2 geometry, resulting in changes in specificity among the four NDP substrates of ribonucleotide reductase) [Knappenberger 2016]; dTTP (binding of deoxynucleoside triphosphate effectors ATP/dATP, dGTP, and dTTP modulates the specificity of class I ribonucleotide reductase for CDP, UDP, ADP, and GDP substrates. dNTP effectors and NDP substrates bind on either side of a flexible nine-amino acid loop. Interactions with the effector nucleobase alter loop 2 geometry, resulting in changes in specificity among the four NDP substrates of ribonucleotide reductase) [Knappenberger 2016]
Inhibitors (-) in Saccharomyces cerevisiae: 1,10-phenanthroline [Lammers 1983]; aurintricarboxylate oligomeric form [Lammers 1983]; Hydroxyurea [Lammers 1983]; overview: naturally occuring inhibitors e.g. proteins and nucleotides [Lammers 1983]; not inhibited by 8-hydroxyquinoline and o-phenanthroline [Vitols 1970]; Sml1 (inhibitor protein Sml1 competes with the C-terminal domain of subunit R1 for association with its N-terminal domain to hinder the accessibility of the CX2C motif to the active site for R1 regeneration during the catalytic cycle) [Zhang 2007]; mammalian R2 C-terminal heptapeptide P7 (Ac-1FTLDADF7, the inhibitor binds at bind at a contiguous site containing residues that are highly conserved among eukaryotes, binding structure, overview) [Xu 2008]; peptide P6 (1Fmoc(Me)PhgLDChaDF7, the inhibitor binds at a contiguous site containing residues that are highly conserved among eukaryotes. The Fmoc group in P6 peptide forms several hydrophobic interactions that contribute to its enhanced potency in binding to ScR1, binding structure, overview) [Xu 2008]; caracemide [Holmgren 2010]; chlorambucil [Holmgren 2010]; cisplatin [Holmgren 2010]; Co2+ (RNR activity chelates with copper leading to inactivation) [Holmgren 2010]
IC50 in Saccharomyces cerevisiae: 0.0026 mM for peptide Fmoc-P6 (yeast enzyme) [Xu 2008]; 0.031 mM for peptide P7 (yeast enzyme) [Xu 2008]
KM in Saccharomyces cerevisiae: 0.003 mM for thioredoxin [Vitols 1970]
Specific activity in Saccharomyces cerevisiae: 0.0072 µmol/min/mg [Vitols 1970]; 0.024 µmol/min/mg (subunit Y1, expressed in Saccharomyces cerevisiae) [Nguyen 1999]; 0.3 µmol/min/mg (His-tagged subunit Y2-K387N, expressed in Saccharomyces cerevisiae) [Nguyen 1999]; 10000 µmol/min/mg (substrate ADP, mutant R293A, pH 7.6, 30°C) [Ahmad 2012]; 40000 µmol/min/mg (substrate ADP, mutant Q288A, pH 7.6, 30°C) [Ahmad 2012]; 50000 µmol/min/mg (substrate CDP, mutant R293A, pH 7.6, 30°C) [Ahmad 2012]; 60000 µmol/min/mg (substrate CDP, mutant Q288A, pH 7.6, 30°C) [Ahmad 2012]; 190000 µmol/min/mg (substrate CDP, wild-type, pH 7.6, 30°C) [Ahmad 2012]; 258000 µmol/min/mg (substrate ADP, wild-type, pH 7.6, 30°C) [Ahmad 2012]
Function in Saccharomyces cerevisiae: the reaction of class Ia RNRs involves tyrosyl or cysteinyl radicals and requires aerobic conditions [Holmgren 2010]; physiological function (the ribonucleotide reductase response to DNA damage does not operate similarly across the cell cycle at either the transcript or the protein level. Ribonucleotide reductase subunit mRNA levels are comparably low in both damaged and undamaged G1 cells and highly induced in damaged S/G2 cells. Transcript numbers becomes correlated with both protein levels and localization only upon DNA damage in a cell cycle-dependent manner. The differential ribonucleotide reductase response to DNA damage correlates with variable Mec1 kinase activity in the cell cycle in single cells. The transcription of ribonucleotide reductase genes is noisy and non-Poissonian in nature) [Mazumder 2013]; metabolism (the enzyme maintains balanced pools of deoxyribonucleotide substrates for DNA replication by converting ribonucleoside diphosphates to 2'-deoxyribonucleoside diphosphates) [Knappenberger 2016]
Expression in Saccharomyces cerevisiae: ribonucleotide reductase subunit mRNA levels are comparably low in both damaged and undamaged G1 cells and highly induced in damaged S/G2 cells. Transcript numbers becomes correlated with both protein levels and localization only upon DNA damage in a cell cycle-dependent manner. The differential ribonucleotide reductase response to DNA damage correlates with variable Mec1 kinase activity in the cell cycle in single cells. The transcription of ribonucleotide reductase genes is noisy and non-Poissonian in nature [Mazumder 2013]
Localisation in Saccharomyces cerevisiae: cytoplasm (during the normal cell cycle, the two large subunits Rnr1 and Rnr3 are predominantly localized to cytoplasm. Under genotoxic stress the subunits Rnr2 and Rnr4 become redistributed to the cytoplasm in a checkpoint-dependent manner) [Yao 2003]; nucleus (during the normal cell cycle, the two small subunits Rnr2 and Rnr4 are predominantly localized to nucleus. Under genotoxic stress, Rnr2 and Rnr4 become redistributed to the cytoplasm in a checkpoint-dependent manner) [Yao 2003]
Variants in Saccharomyces cerevisiae: K387N (affords higher activity due to increased tyrosyl radical content) [Nguyen 1999]; C428S (mutantion is lethal. Cells carrying both the C428S and the SX2S mutation of CX2C motif on plasmids are viable and form colonies with an efficiency similar to that of the wild-type control showing interallelic complementation) [Zhang 2007]; deletion of C-terminal domain of subunit R1 is lethal. Mutation of CX2C motif to SX2S results in viable, but slowly growing cells. Mutant cells exhibit a prolonged S phase [Zhang 2007]; construction of heterochimeric enzymes as heterocomplexes containing mammalian R2 C-terminal heptapeptide P7, Ac-1FTLDADF7, and its peptidomimetic P6, 1Fmoc(Me)PhgLDChaDF7, bound to Saccharomyces cerevisiae R1, ScR1, overview [Xu 2008]; Q288A (mutation causes severe S phase defects in cells that use the enzyme as the sole source of of ribonucleoside diphosphate activity. Compared to the wild-type enzyme activity, Q288A mutants show 15% of ADP reduction, whereas they show 23% of CDP reduction. There is a 6fold loss of affinity for ADP binding and a 2fold loss of affinity for CDP. Q288A can support mitotic growth, albeit with a severe S phase defect) [Ahmad 2012]; R293A (mutation causes lethality in cells that use the enzyme as the sole source of ribonucleoside diphosphate activity. Compared to the wild-type enzyme activity, R293A mutants show 4% of ADP reduction, whereas they show 20% CDP reduction. The mutant is unable to bind ADP and binds CDP with 2fold lower affinity compared to wild-type. X-ray structures of R293A complexed with dGTP and AMPPNP reveal that ADP is not bound at the catalytic site, and CDP binds farther from the catalytic site compared to wild type. R293A cannot support mitotic growth) [Ahmad 2012]
Subunits in Saccharomyces cerevisiae: subunits Y1 and Y2 constitute the active enzyme, large subunit Y3 has no activity, subunit Y4 may function as a chaperone [Nguyen 1999]; enzyme consists of two homodimeric subunits, R1 and R2. In Saccharomyces cerevisiae, there are two R2 subunits named beta and beta, the active form in the holoenzyme being a dimer betabeta. Isoform beta plays a crucial role in cluster assembly [Perlstein 2005]; under normal conditions, the cell assembles stoichiometric amounts of tyrosyl radicals per betabeta subunit dimer and modulation of tyrosyl radical concentration is not involved in regulation of enzyme activity [Ortigosa 2006]; C-terminal domain of subunit R1 acts in trans to reduce the active site of its neighbouring monomer and interacts with the N-terminal domain of neighbouring R1. Inhibitor protein Sml1 competes with the C-terminal domain of R1 for association with the N-terminal domain to hinder the accessibility of the CX2C motif to the active site for R1 regeneration during the catalytic cycle [Zhang 2007]; tetramer (the enzyme activity requires formation of a complex between subunits R1 and R2 in which the R2 C-terminal peptide binds to R1) [Xu 2008]; structure comparisons of classI-III RNRs, model for the subunit organization of RNRs, overview [Holmgren 2010]; tetramer (alpha2beta2, class I RNRs) [Holmgren 2010]
Stability in Saccharomyces cerevisiae: partially purified enzyme is very unstable in solution, half-life at 0°C: less than 24 h [Vitols 1970]
Storage in Saccharomyces cerevisiae: quick-freezing in liquid nitrogen and subsequent storage at -20°C, several weeks, no loss of activity [Vitols 1970]
Crystal structure in Saccharomyces cerevisiae: alpha subunit, in apo form, in complex with AMP analogue 5'-adenylyl-beta,gamma-imidodiphosphate, with 5'-adenylyl-beta,gamma-imidodiphosphate and CDP, with 5'-adenylyl-beta,gamma-imidodiphosphate and UDP, with dGTP and ADP, TTP and GDP. Binding of specificity effector rearranges loop 2 and moves residue P294 out of the catalytic site, accomodating substrate binding. substrate binding further rearranges loop2. Cross-talk occurs largely through R293 and Q288 of loop 2. Substrate ribose binds with its 3 hydroxyl closer than its 2 hydroxyl to residue C218 of the catalytic redox pair [Xu 2006a]; subunit Rnr1 in complex with gemcitabine diphosphate or with a beta subunit Rnr2 or Rnr4 derived peptide. Binding of gemcitabine diphosphate is different from binding of its analogue CDP. Rnr2 and Rnr4 peptides bind differently from each other and block the formation of the enzyme complex [Xu 2006b]; purified enzyme, formed by recombinant subunits R2 and R4, complexed with inhibitor peptide P7 or peptide Fmoc-P6, 20 mg/ml protein in 0.1 M HEPES, pH 7.5, with 20 mM TTP, 5% glycerol, 5mM DTT, 0.1 M KCL, and 25 mm MgCl2, is mixed with a reservoir solution containing 20-25% PEG 3350, 0.2 M NaCl, and 100 mM HEPES, pH 7.5, soaking of crystals for 4 h in reservoir solution with added inhibitor peptide P6 or P7, followed by soaking of crystals in 25% PEG 3350, 0.2 M NaCl, and 100 mM HEPES, pH 7.5, supplemented with 15% glycerol, X-ray diffraction structure determination and analysis at 2.6 and 2.5 A resolution, respectively [Xu 2008]; structures of mutanr R293A complexed with dGTP and AMPPNP-CDP reveal that ADP is not bound at the catalytic site, and CDP binds farther from the catalytic site compared to wild type [Ahmad 2012]
Cloning in Saccharomyces cerevisiae: expression of subunits Y1, Y2, Y3 and Y4 in Escherichia coli, expression of Y1, His-tagged Y2 and His tagged Y2-K387N mutant enzyme subunit in Saccharomyces cerevisiae [Nguyen 1999]; expression of His-tagged subunits R2 and R4 in Escherichia coli strain BL21(DE3) [Xu 2008]; expression in Escherichia coli BL-21 (DE3) [Knappenberger 2016]
Purification in Saccharomyces cerevisiae: recombinant His-tagged subunits R2 and R4 from Escherichia coli strain BL21(DE3) by nickel affinity chromatography and dialysis [Xu 2008]
Application in Saccharomyces cerevisiae: medicine (the enzyme is a target for cancer therapy) [Xu 2008]
Names used in Saccharomyces cerevisiae: RNR [Yao 2003]; ribonucleotide reductase [Xu 2008]; class Ia RNR [Holmgren 2010]; RNR1 rRibonucleoside-diphosphate reductase large chain 1 [Ahmad 2012]; class I ribonucleotide reductase [Knappenberger 2016]

Protein in Tequatrovirus T4: studied in [Kjoller Larsen 1982, Lammers 1983, Cook 1983, Berglund 1979, Hendricks 1997]; enzyme induced in Escherichia coli by infection with bacteriophage T4 [Berglund 1972a, Berglund 1972b, Holmgren 1981]
Reaction and mechanism in Tequatrovirus T4: 2'-deoxyribonucleoside 5'-diphosphate + thioredoxin disulfide + H2O = ribonucleoside 5'-diphosphate + thioredoxin proposed mechanism [Lammers 1983]
Natural substrates and products in Tequatrovirus T4: ribonucleoside diphosphate + reduced thioredoxin; comment, then products: enzyme catalyzes the first unique step in DNA synthesis 2'-deoxyribonucleoside diphosphate + oxidized thioredoxin + H2O [Lammers 1983]
Substrates and products in Tequatrovirus T4: ribonucleoside diphosphate + reduced thioredoxin => 2'-deoxyribonucleoside diphosphate + oxidized thioredoxin + H2O [Kjoller Larsen 1982, Berglund 1972b, Lammers 1983, Holmgren 1981, Cook 1983, Berglund 1979]; ribonucleoside diphosphate + reduced thioredoxin => 2'-deoxyribonucleoside diphosphate + oxidized thioredoxin + H2O (dithiothreitol at higher concentrations i.e. 100 mM can partially substitute for reduced T4 thioredoxin, the rate of CDP reduction is 10% of that obtained with the complete system) [Berglund 1972a]; ADP + thioredoxin <=> 2'-dADP + thioredoxin disulfide + H2O [Berglund 1972b]; CDP + thioredoxin <=> dCDP + thioredoxin disulfide + H2O [Berglund 1972b]; CDP + thioredoxin <=> 2'-dCDP + thioredoxin disulfide + H2O [Berglund 1972b]; GDP + thioredoxin <=> 2'-dGDP + thioredoxin disulfide + H2O [Berglund 1972b]; UDP + reduced thioredoxin -> 2'-deoxy-UDP + oxidized thioredoxin + H2O [Berglund 1972b]; ribonucleoside diphosphate + reduced thioredoxin enzyme catalyzes the first unique step in DNA synthesis; products: 2'-deoxyribonucleoside diphosphate + oxidized thioredoxin + H2O [Lammers 1983]; ribonucleoside diphosphate + reduced thioredoxin => 2'-deoxyribonucleoside diphosphate + oxidized thioredoxin + H2O (product: in the presence of in vivo concentrations of effectors and all 4 substrates 43% dCDP, 14% dUDP, 31% dADP and 12% dGDP are formed) [Hendricks 1997]
Cofactors in Tequatrovirus T4: NADPH (absolute requirement) [Berglund 1972a]; T4 thioredoxin (absolute requirement) [Berglund 1972a]; T4 thioredoxin (enzyme induced in E. coli by infection with bacteriophage T4) [Berglund 1972a, Berglund 1972b]
Metals and ions in Tequatrovirus T4: Iron (2.3 atoms of nonheme iron per molecule) [Berglund 1972a]; Mg2+ (5-10 mM, 2-3fold stimulation, not required for enzyme activity) [Berglund 1972a]; Iron [Lammers 1983]; Mg2+ [Lammers 1983]
Activators (+) in Tequatrovirus T4: E. coli thioredoxin reductase (absolute requirement) [Berglund 1972a, Berglund 1972b]; E. coli thioredoxin reductase (enzyme induced in Escherichia coli by infection with bacteriophage T4) [Berglund 1972a, Berglund 1972b]; thioredoxin reductase (Escherichia coli enzyme) [Berglund 1972a]; dATP (stimulation of CDP and UDP reduction) [Berglund 1972b]; dCTP (stimulation of CDP reduction) [Berglund 1972b]; dGTP (stimulation of ADP reduction) [Berglund 1972b]; dTTP (stimulation of GDP reduction) [Berglund 1972b, Holmgren 1981]; ATP stimulation of UDP reduction [Lammers 1983]; ATP stimulation of CDP reduction [Lammers 1983]; dCTP stimulation of UDP reduction [Lammers 1983]; dGTP stimulation of tubercidin diphosphate reduction [Lammers 1983]; dTTP stimulation of UDP reduction [Lammers 1983]; dTTP stimulation of CDP reduction [Lammers 1983]; dTTP stimulation of GDP reduction [Lammers 1983]; dTTP stimulation of purine riboside diphosphate reduction [Lammers 1983]; dTTP stimulation of 2,6-diaminopurine riboside reduction [Lammers 1983]; dTTP stimulation of 2-aminopurineriboside diphosphate reduction [Lammers 1983]; dTTP stimulation of benzimidazoleriboside diphosphate reduction [Lammers 1983]; overview: stimulation of various enzymes [Lammers 1983]; stimulation by effector nucleotides [Lammers 1983]; stimulation with various substrates [Lammers 1983]; ATP (stimulation of UDP reduction) [Holmgren 1981]; ATP (stimulation of CDP reduction) [Holmgren 1981]; dGTP [Holmgren 1981]
Inhibitors (-) in Tequatrovirus T4: 3,4-dihydroxybenzohydroxamic acid (0.3 mM, 50% inhibition) [Kjoller Larsen 1982]; Hydroxyurea (0.025 mM, 50% inhibition) [Kjoller Larsen 1982]; Polyhydroxybenzohydroxamic acid [Kjoller Larsen 1982]; dATP (inhibition of ADP reduction; inhibition of CDP reduction; inhibition of GDP reduction; inhibition of UDP reduction) [Berglund 1972b]; dGTP (inhibition of ATP- and dATP stimulated CDP reduction) [Berglund 1972b]; 1,10-phenanthroline [Lammers 1983]; Hydroxyurea [Lammers 1983, Holmgren 1981]; overview: naturally occuring inhibitors e.g. proteins and nucleotides [Lammers 1983]; dATP (inhibition of ADP reduction; inhibition of CDP reduction; inhibition of GDP reduction) [Holmgren 1981]; dGTP [Holmgren 1981]; dTTP [Holmgren 1981]; Hydroxyurea (0.01-0.03 mM, 50% inhibition, 0.2 mM, complete inhibition) [Berglund 1979]
Ki in Tequatrovirus T4: 0.0002 mM for dATP (in the presence of 0.15 mM dGTP) [Berglund 1972b]; 0.0004 mM for dGTP (with 0.001 mM dATP as positive effector) [Berglund 1972b]; 0.0004 mM for dATP (in the presence of 0.55 mM dTTP) [Berglund 1972b]; 0.0005 mM for dGTP (with 0.02 mM dATP as positive effector) [Berglund 1972b]; 0.0005 mM for dATP (in the presence of 0.005 mM dGTP) [Berglund 1972b]; 0.0006 mM for dATP (in the presence of 0.05 mM dTTP) [Berglund 1972b]; 0.0009 mM for dGTP (with 0.17 mM ATP as positive effector) [Berglund 1972b]; 0.0018 mM for dGTP (with 1.7 mM ATP as positive effector) [Berglund 1972b]
KM in Tequatrovirus T4: effect of different nucleoside triphosphates on Km [Berglund 1972a, Berglund 1972b]; 0.04 mM for GDP (in the presence of 0.4 mM dTTP as effector) [Berglund 1972b]; 0.043 mM for CDP (in the presence of 0.002 mM dATP as effector) [Berglund 1972b]; 0.048 mM for ADP (in the presence of 0.007 mM dGTP as effector) [Berglund 1972b]; 0.056 mM for CDP (in the presence of 0.5 mM ATP as effector) [Berglund 1972b]; 0.057 mM for CDP (in the presence of 0.02 mM dTTP as effector) [Berglund 1972b]; 0.1 mM for UDP (in the presence of 0.3 mM ATP as effector) [Berglund 1972b]; 0.3 mM for ADP [Berglund 1972b]; 0.31 mM for CDP [Berglund 1972b]; 0.37 mM for GDP [Berglund 1972b]; 1.2 mM for UDP [Berglund 1972b]
Specific activity in Tequatrovirus T4: 1.09 µmol/min/mg [Berglund 1972a]
Subunits in Tequatrovirus T4: tetramer (alpha2beta2, 2 * 85000 + 2 * 35000, enzyme induced in Escherichia coli after infection with bacteriophage T4, SDS-PAGE) [Berglund 1972a]; tetramer alpha2beta2, 2 * 85000 + 2 * 35000, enzyme induced in Escherichia coli after infection with bacteriophage T4, SDS-PAGE [Lammers 1983]; tetramer (alpha2beta2, 2 * 84000 + 2 * 43500, SDS-PAGE) [Cook 1983]
Molecular weight in Tequatrovirus T4: 35000 Da (alpha2beta2, 2 * 85000 + 2 * 35000, enzyme induced in Escherichia coli after infection with bacteriophage T4, SDS-PAGE) [Berglund 1972a]; 85000 Da (alpha2beta2, 2 * 85000 + 2 * 35000, enzyme induced in Escherichia coli after infection with bacteriophage T4, SDS-PAGE) [Berglund 1972a]; 35000 alpha2beta2, 2 * 85000 + 2 * 35000, enzyme induced in Escherichia coli after infection with bacteriophage T4, SDS-PAGE [Lammers 1983]; 85000 alpha2beta2, 2 * 85000 + 2 * 35000, enzyme induced in Escherichia coli after infection with bacteriophage T4, SDS-PAGE [Lammers 1983]; 43500 Da (alpha2beta2, 2 * 84000 + 2 * 43500, SDS-PAGE) [Cook 1983]; 84000 Da (alpha2beta2, 2 * 84000 + 2 * 43500, SDS-PAGE) [Cook 1983]
pH optimum in Tequatrovirus T4: 7-8 [Berglund 1972a]
Stability in Tequatrovirus T4: dithiothreitol, 1 mM, stabilizes [Berglund 1972a]; protein concentrations above 5 mg/ml stabilizes [Berglund 1972a]
Storage in Tequatrovirus T4: -70°C, 100 mM potassium phosphate, pH 7.0, 1 mM dithiothreitol, enzyme concentration 4.8 mg/ml, 6 months, no loss of activity [Berglund 1972a]
Purification in Tequatrovirus T4: enzyme induced in Escherichia coli after infection with bacteriophage T4, streptomycin, ammonium sulfate, dATP-Sepharose [Berglund 1972a]

References:
[Kjoller Larsen 1982] Kjoller Larsen, I.; Sj๖berg, B.M.; Thelander, L. Characterization of the active site of ribonucleotide reductase of Escherichia coli, bacteriophage T4 and mammalian cells by inhibition studies with hydroxyurea analogues (1982), Eur. J. Biochem., 125, 75-81.
[Berglund 1972a] Berglund, O. Ribonucleoside diphosphate reductase induced by bacteriophage Tr. I. Purification and characterization (1972), J. Biol. Chem., 247, 7270-7275.
[Berglund 1972b] Berglund, O. Ribonucleoside diphosphate reductase induced by bacteriophage T4. II. Allosteric regulation of substrate sepecificity and catalytic activity (1972), J. Biol. Chem., 247, 7276-7281.
[Lammers 1983] Lammers, M.; Follmann, H. The ribonucleotide reductases - a unique group of metalloenzymes essential for cell proliferation (1983), Struct. Bonding, 54, 27-91.
[Holmgren 1981] Holmgren, A. Regulation of ribonucleotide reductase (1981), Curr. Top. Cell. Regul., 19, 47-76.
[Vitols 1970] Vitols, E.; Bauer, V.A.; Stanbrough, E.C. Ribonucleotide reductase from Saccharomyces cerevisiae (1970), Biochem. Biophys. Res. Commun., 41, 71-77.
[Cook 1983] Cook, K.S.; Greenberg, G.R. Properties of Bacteriophage T4 ribonucleoside diphosphate reductase subunits coded by nrdA and nrdB mutants (1983), J. Biol. Chem., 258, 6064-6072.
[Berglund 1979] Berglund, O.; Sjoberg, B.M. Effect of hydroxyurea on T4 ribonucleotide reductase (1979), J. Biol. Chem., 254, 253-254.
[Hendricks 1997] Hendricks, S.P.; Mathews, C.K. Regulation of T4 phage aerobic ribonucleotide reductase. Simultaneous assay of the four activities (1997), J. Biol. Chem., 272, 2861-2865.
[Nguyen 1999] Nguyen, H.H.T.; Ge, J.; Perlstein, D.L.; Stubbe, J. Purification of ribonucleotide reductase subunits Y1, Y2, Y3, and Y4 from yeast: Y4 plays a key role in diiron cluster assembly (1999), Proc. Natl. Acad. Sci. USA, 96, 12339-12344.
[Yao 2003] Yao, R.; Zhang, Z.; An, X.; Bucci, B.; Perlstein, D.L.; Stubbe, J.; Huang, M. Subcellular localization of yeast ribonucleotide reductase regulated by the DNA replication and damage checkpoint pathways (2003), Proc. Natl. Acad. Sci. USA, 100, 6628-6633.
[Perlstein 2005] Perlstein, D.L.; Ge, J.; Ortigosa, A.D.; Robblee, J.H.; Zhang, Z.; Huang, M.; Stubbe, J. The active form of the Saccharomyces cerevisiae ribonucleotide reductase small subunit is a heterodimer in vitro and in vivo (2005), Biochemistry, 44, 15366-15377.
[Ortigosa 2006] Ortigosa, A.D.; Hristova, D.; Perlstein, D.L.; Zhang, Z.; Huang, M.; Stubbe, J. Determination of the in vivo stoichiometry of tyrosyl radical per betabeta in Saccharomyces cerevisiae ribonucleotide reductase (2006), Biochemistry, 45, 12282-12294.
[Xu 2006a] Xu, H.; Faber, C.; Uchiki, T.; Fairman, J.W.; Racca, J.; Dealwis, C. Structures of eukaryotic ribonucleotide reductase I provide insights into dNTP regulation (2006), Proc. Natl. Acad. Sci. USA, 103, 4022-4027.
[Xu 2006b] Xu, H.; Faber, C.; Uchiki, T.; Racca, J.; Dealwis, C. Structures of eukaryotic ribonucleotide reductase I define gemcitabine diphosphate binding and subunit assembly (2006), Proc. Natl. Acad. Sci. USA, 103, 4028-4033.
[Zhang 2007] Zhang, Z.; Yang, K.; Chen, C.C.; Feser, J.; Huang, M. Role of the C terminus of the ribonucleotide reductase large subunit in enzyme regeneration and its inhibition by Sml1 (2007), Proc. Natl. Acad. Sci. USA, 104, 2217-2222.
[Xu 2008] Xu, H.; Fairman, J.W.; Wijerathna, S.R.; Kreischer, N.R.; LaMacchia, J.; Helmbrecht, E.; Cooperman, B.S.; Dealwis, C. The structural basis for peptidomimetic inhibition of eukaryotic ribonucleotide reductase: a conformationally flexible pharmacophore (2008), J. Med. Chem., 51, 4653-4659.
[Holmgren 2010] Holmgren, A.; Sengupta, R. The use of thiols by ribonucleotide reductase (2010), Free Radic. Biol. Med., 49, 1617-1628.
[Ahmad 2012] Ahmad, M.F.; Kaushal, P.S.; Wan, Q.; Wijerathna, S.R.; An, X.; Huang, M.; Dealwis, C.G. Role of arginine 293 and glutamine 288 in communication between catalytic and allosteric sites in yeast ribonucleotide reductase (2012), J. Mol. Biol., 419, 315-329.
[Mazumder 2013] Mazumder, A.; Tummler, K.; Bathe, M.; Samson, L.D. Single-cell analysis of ribonucleotide reductase transcriptional and translational response to DNA damage (2013), Mol. Cell. Biol., 33, 635-642.
[Knappenberger 2016] Knappenberger, A.J.; Ahmad, M.F.; Viswanathan, R.; Dealwis, C.G.; Harris, M.E. Nucleoside analogue triphosphates allosterically regulate human ribonucleotide reductase and identify chemical determinants that drive substrate specificity (2016), Biochemistry, 55, 5884-5896 .